# Heme biosynthesis
KEGG network element N00601, Homo sapiens
Type: Reference

Definition:
Gly -- ALAS1/2 >> ALAD >> HMBS >> UROS >> UROD >> CPOX >> PPOX >> FECH -> Heme

Steps:
(1) Gly (Glycine) is converted or moved to Heme by ALAS1/2 (ALAS1, ALAS2), then ALAD, then HMBS, then UROS, then UROD, then CPOX, then PPOX, then FECH.

Metabolites:
- Glycine (C00037)
- Heme (C00032)

Genes:
- ALAS1; 5'-aminolevulinate synthase 1 (GeneID 211)
- ALAS2; 5'-aminolevulinate synthase 2 (GeneID 212)
- ALAD; aminolevulinate dehydratase (GeneID 210)
- HMBS; hydroxymethylbilane synthase (GeneID 3145)
- UROS; uroporphyrinogen III synthase (GeneID 7390)
- UROD; uroporphyrinogen decarboxylase (GeneID 7389)
- CPOX; coproporphyrinogen oxidase (GeneID 1371)
- PPOX; protoporphyrinogen oxidase (GeneID 5498)
- FECH; ferrochelatase (GeneID 2235)

Network maps:
- Heme biosynthesis (nt06011)

Pathways:
- Porphyrin metabolism (hsa00860)
